Organism: Halalkalibacterium halodurans (strain ATCC BAA-125 / DSM 18197 / FERM 7344 / JCM 9153 / C-125) (Bacillus halodurans)

Sub-pathway: (S)-allantoin from urate
Step 2 of 3: 5-hydroxyisourate hydrolase, gene BH0760, UniProt Q9KET9, EC 3.5.2.17
  5-hydroxyisourate + H2O = 5-hydroxy-2-oxo-4-ureido-2,5-dihydro-1H-imidazole-5-carboxylate + H(+) [RHEA:23736]
  Evidence for the pathway: by similarity

Pathway: urate degradation (purine metabolism) in Halalkalibacterium halodurans (strain ATCC BAA-125 / DSM 18197 / FERM 7344 / JCM 9153 / C-125) (Bacillus halodurans).
